Type: small molecule
Organism: Homo sapiens

Curated causal relations that act on it:
ALDH1A1 (Aldehyde dehydrogenase 1A1) up-regulates the quantity of [this small molecule] by chemical modification.
  Evidence (PMID 23444097; Homo sapiens): Aldehyde dehydrogenases (ALDHs) couple the oxidation of aldehydes to the reduction of NAD(P)(+) . These enzymes have gained importance as they have been related to the detoxification of aldehydes generated in several diseases involving oxidative stress.

D-glyceraldehyde (small molecule) up-regulates the activity of [this small molecule] as its precursor.
  Evidence (PMID 23444097; Homo sapiens): Aldehyde dehydrogenases (ALDHs) couple the oxidation of aldehydes to the reduction of NAD(P)(+) . These enzymes have gained importance as they have been related to the detoxification of aldehydes generated in several diseases involving oxidative stress.

GLYCTK (Glycerate kinase) down-regulates the quantity of [this small molecule] by chemical modification.
  Evidence (PMID 40467571; Homo sapiens): GLYCTK catalyzes the formation of 3-phosphate glycerol from glycerol in plants, fungi, and non autotrophic bacteria, while catalyzing the formation of 2-phosphate glycerol from glycerol in animals and methylotrophic bacteria

Regulated entity: D-glycerate
Identifier: CHEBI:16659